Pathway figure: Biosynthetic diversity of fungal polyketide-terpenoid hybrid natural products
Paper: Immunosuppressant mycophenolic acid biosynthesis employs a new globin-like enzyme for prenyl side chain cleavage. Xiwei Chen, et al. Acta Pharm Sin B. 2019 Nov;9(6):1253-1258. PMC6900556, S1

Caption: Biosynthetic diversity of fungal polyketide-terpenoid hybrid natural products. (A) The various modifications of prenyl side chain. (B) Previously proposed biosynthetic pathway of MPA (1).
